Lck (MGI:MGI:96756)
Organism: Mus musculus
Type: Gene Ontology causal activity model

Annotated activities:
- Lck acts causally upstream of or within regulation of regulatory T cell differentiation [genetic interaction: PMID 21245484]
- Lck acts causally upstream of or within protein autophosphorylation (occurs in T cell) [direct assay: PMID 8175795]
- Lck acts causally upstream of or within peptidyl-tyrosine phosphorylation (occurs in B cell) [direct assay: PMID 7499277]
- Lck acts causally upstream of or within positive regulation of gamma-delta T cell differentiation [mutant phenotype: PMID 7807014]
- Lck acts causally upstream of or within cell surface receptor signaling pathway (occurs in monocyte) [direct assay: PMID 9177270]
- Lck acts causally upstream of or within positive regulation of gene expression (input Gata3) [direct assay: PMID 21357543]
- Lck acts causally upstream of or within peptidyl-tyrosine phosphorylation (occurs in T cell) [direct assay: PMID 8175795]
- Lck acts causally upstream of or within protein phosphorylation [direct assay: PMID 9169414]
- Lck acts causally upstream of or within regulation of T cell receptor signaling pathway [direct assay: PMID 14752163]
- Lck acts causally upstream of or within positive regulation of tyrosine phosphorylation of STAT protein [direct assay: PMID 11254359]
- Lck acts causally upstream of or within B cell receptor signaling pathway (occurs in B cell) [direct assay: PMID 7499277]
- Lck has protein antigen binding; input Cd28 [physical interaction: PMID 21245484]
- Lck has protein binding; input Zap70 [physical interaction: PMID 16501569]
- Lck has protein binding; input Dlg1 [physical interaction: PMID 15699074]
- Lck has protein binding; input Socs6 [physical interaction: PMID 20007709]
- Lck has protein binding; input Was [physical interaction: PMID 15699074]
- Lck has protein binding; input Cyld [physical interaction: PMID 16501569]
- Lck has protein tyrosine kinase activity; occurs in T cell [direct assay: PMID 8175795]
- Lck has protein tyrosine kinase activity [mutant phenotype: PMID 21487392]
- Lck has protein tyrosine kinase activity; occurs in B cell [direct assay: PMID 7499277]
Other statements:
- Lck (located in cell-cell junction) [direct assay: PMID 23793062]
- Lck (located in immunological synapse) [sequence orthology: GO_REF:0000008]